MNXR178471: RXN0-5501.c

Reaction: L-homocysteine (MNXM123) + CPLX0-7759 (MNXM507167) = CPLX0-7752 (MNXM507164)
Not balanced or not checked.
Compounds:
- L-homocysteine (MNXM123; chebi:58199), C4H9NO2S, charge 0, SMILES [NH3+][C@@H](CCS)C(=O)[O-]
- CPLX0-7759 (MNXM507167; seedM:cpd29158)
- CPLX0-7752 (MNXM507164; seedM:cpd29155)

The same reaction in each source database:
- ModelSEED rxn28730 (RXN0-5501.c): Homocysteine + CPLX0-7759 = CPLX0-7752
